MNXR196755: reaction in the MetaNetX namespace

Reaction: 1-phenyl-3-(3-C-glucosyl-2,4,6-trihydroxyphenyl)propane-1,3-dione = 8-C-glucosyl chrysin + H2O
Mass and charge balanced.
EC numbers: 4.2.1.M14

The same reaction in each source database:
- MetaCyc RXN-14087: 1-phenyl-3-(3-C-glucosyl-2,4,6-trihydroxyphenyl)propane-1,3-dione => 8-C-glucosyl chrysin + H2O
